# Cardiopetalidine
KEGG compound C08667

[Properties]
* Formula: C21H33NO4
* Exact mass: 363.241
* Mol weight: 363.491

[Classification]
* Phytochemical compounds > Alkaloids > Alkaloids derived by amination reactions > Terpenoid alkaloids

[Cross-references]
* CAS: 75375-44-9
* PubChem: 10860
* ChEBI: 3412
* KNApSAcK: C00001623
* 3DMET: B02315
* NIKKAJI: J2.766.472E
